RHEA:86007: N-hexadecanoylsphinganine(in) = N-hexadecanoylsphinganine(out)

Left side:
- N-hexadecanoylsphinganine (inside): CHEBI:67042; formula C34H69NO3, charge 0; SMILES CCCCCCCCCCCCCCCC(=O)N[C@@H](CO)[C@H](O)CCCCCCCCCCCCCCC
Right side:
- N-hexadecanoylsphinganine (outside): CHEBI:67042; formula C34H69NO3, charge 0; SMILES CCCCCCCCCCCCCCCC(=O)N[C@@H](CO)[C@H](O)CCCCCCCCCCCCCCC
Reaction SMILES (left to right): CCCCCCCCCCCCCCCC(=O)N[C@@H](CO)[C@H](O)CCCCCCCCCCCCCCC>>CCCCCCCCCCCCCCCC(=O)N[C@@H](CO)[C@H](O)CCCCCCCCCCCCCCC
Status: approved, transport across a membrane, chemically balanced.
Specific form of: an N-acylsphinganine(in) = an N-acylsphinganine(out) (RHEA:86011)

Enzymes curated in Swiss-Prot (5 proteins, 5 organisms):
- Homo sapiens (Human): CERT1, Ceramide transfer protein (Q9Y5P4; experimental; PMID:15596449)
- Bos taurus (Bovine): CERT1, Ceramide transfer protein (Q9GKI7; by similarity)
- Cricetulus griseus (Chinese hamster) (Cricetulus barabensis griseus): CERT1, Ceramide transfer protein (Q6VVX2; by similarity)
- Mus musculus (Mouse): Cert1, Ceramide transfer protein (Q9EQG9; by similarity)
- Pongo abelii (Sumatran orangutan) (Pongo pygmaeus abelii): CERT1, Ceramide transfer protein (Q5R6M6; by similarity)

Literature: PMID:15596449
